Reactions and enzymes of one metabolic pathway
1. lycopene = delta-carotene
   enzyme: lycopene epsilon-cyclase (EC 5.5.1.18) [Arabidopsis thaliana LUT2]
   note: lycopene epsilon cyclase; The enzyme catalyzes the following two reactions:  |FRAME: RXN1F-147|  |FRAME:RXN-8028|  In most organisms only δ-carotene is formed.; natural substrates
   ids: KEGG R06963; MetaCyc RXN1F-147; BRENDA BS415670
2. delta-carotene = alpha-carotene
   enzyme: lycopene beta-cyclase (EC 5.5.1.19) [Arabidopsis thaliana LCY1]
   note: lycopene beta cyclase; natural substrates
   ids: KEGG R06962; MetaCyc RXN1F-148; BRENDA BS427424
Gene names in square brackets are Swiss-Prot proteins with that EC number.

Pathway: alpha-carotene biosynthesis (MetaCyc pathway; reactions matched in BKMS-react)